Variant-surface-glycoprotein 1,2-dimyristyl-sn-phosphatidylinositol
KEGG compound C04848
Also called: Variant-surface-glycoprotein 1,2-ditetradecanoyl-sn-phosphatidylinositol

## Properties
Formula: C89H159N3O53PR(C2H2NOR)n

## Reactions
Variant-surface-glycoprotein 1,2-dimyristyl-sn-phosphatidylinositol <=> Soluble variant-surface-glycoprotein + 1,2-Dimyristyl-sn-glycerol (R04459, EC 4.6.1.14)

## Comment
Generic compound in reaction hierarchy

## Cross-references
PubChem: 7405
